Spz__Processing_12Jun2013 (GINsim logical model, repository sybila/biodivine-boolean-models)

Publication: PMID 8124709, PMID 12872120, PMID 15004693, PMID 14684822, PMID 12456640, PMID 10489372, PMID 12098703, PMID 15448690, PMID 21209287

The gene nec codes for the serine protease inhibitor (Serpin) SPN43Ac, which negatively regulates the Toll pathway, whereas psh encodes a secreted serine protease required for its activation in 
response to infection with the fungus Beauveria bassiana and gram positive bacteria. 
The Necrotic  regulates Toll activation by inhibiting PSH, which is involved in the cleavage of SPZ. (Levashina et al., 1999). Serpins are characterized by a highly conserved tertiary structure 
and a dynamic mechanism of inhibition. 
The proteinase molecule is distorted and trapped in a covalently linked Serpin–proteinase complex, which is targeted for destruction (Gettins, 2002). 
NEC has an alanine-rich hinge region and its active site is characterized by leucine and serine in the P1–P01 positions. Following infection with a mixture of Gram-positive and Gram- 
negative bacteria, the necrotic protein is cleaved (Levashina et 
al., 1999). Following fungal infection, NEC N-terminal cleavage is blocked 
by mutations in the serine proteinase PSH, which is required for the fungal and gram-positive bacteria response (Ligoxygakis et al., 2002; Pelte et al., 2006).


Species
- Snake: symbol Snk; levels 0-1. SNK (Snake) is a serine protease containing a Clip domain N- terminal to the catalytic domain.
- Gram Negative bacteria: symbol GramN_Bact; levels 0-1; fixed. Gram negative bacteria activates Toll pathway.
- diaminopimelic acid-type: symbol DAP; levels 0-1. PGRPs can discriminate between PGN containing DAP or lysine residue at the third position of the stem peptide.  Diaminopimelic (DAP)-type peptidoglycans can activate both the Toll and Imd pathways.  PGRP-SA has a poor affinity for Diaminopimelic acid (DAP)-containing peptidoglycans from B. megaterium but binds strongly to DAP-type peptidoglycans from E. coli and L. plantarum. (Leonne et al., 2008)
- modular serine protease: symbol ModSP; levels 0-1. Upstream of Grass, the modular serine protease (modSP), is conserved in insect immune reactions, and plays an essential role in integrating signals from the recognition molecules Gram-negative binding protein (GNBP) 3 and PGN recognition protein (PGRP)-SA to the Grass-SPE-SPZ cascade. Survival and antimicrobial peptide gene expression analyses strongly suggest a role of ModSP in the activation of the Toll pathway by Gram-positive bacteria, these experiments demonstrate that ModSP is essential for Toll activation by Gram-positive bacteria and that over-expression of full-length ModSP is suffici
- Spatzle: symbol Spz; levels 0-1. SPZ is the Toll pathway ligand.  It is synthesized and secreted as an inactive precursor consisting of a prodomain and a C-terminal region (C-106).  In DV patterning, SPZ is processed into its active C-106 form by a serine protease cascade including NDL, SNK, GD and EA. In addition, the sulfotransferase Pipe is required independently of the protease cascade to activate EA.  ..  In microb recognition, Spatzle-processing enzyme (SPE) is responsible for SPZ cleavage.  (Chasan et al., 1992; Hong et al., 1995, Jang et al., 2006).
- sulfotransferase Pipe: symbol Pipe; levels 0-1; fixed. The sulfotransferase Pipe is required independently of the NDL/GD/SNK protease cascade to activate Easter (Cho et al., 2010).
- Gram-positive specific serine protease : symbol Grass; levels 0-1. Grass can associated with the serine proteases Spirit, Sphinx 1 and 2 or Spheroid (Kambris et al., 2006), in a complex with PRRs (pattern-recognition receptors), directing Grass activity toward SPE (Kambris et al., 2006).
- Necrotic: symbol Nec; levels 0-1; fixed. nec codes for the serine protease inhibitor (Serpin) SPN43Ac, which negatively regulates the Toll pathway, whereas psh encodes a secreted serine protease required for its activation in response to infection with the fungus Beauveria bassiana and gram positive bacteria. The Necrotic  regulates Toll activation by inhibiting PSH, which is involved in the cleavage of SPZ. (Levashina et al., 1999). Serpins are characterized by a highly conserved tertiary structure and a dynamic mechanism of inhibition.  The proteinase molecule is distorted and trapped in a covalently linked Serpin–proteinase comple
- Gram positive bacteria: symbol GramP_Bact; levels 0-1; fixed. Gram positive bacteria induces the Toll pathway.
- PGRP-SA: levels 0-1. GNBP1, PGRP-SA, and PGRP-SD, appear to mainly recognize  Gram-positive bacteria.  PGRP-SA recognizes peptidoglycans. PGRP-SA is a receptor of the Toll pathway, which shows elicitor  specificity for bacteria with a peptidoglycan structure containing a Lys in the third position of the cross-linking tetrapeptide. PGRP-SA binds strongly to Lys-type peptidoglycan (examples: M. luteus, S. aureus, and L. casei). PGRP-SA has poor affinity for diaminopimelic acid (DAP)-containing peptidoglycan from B. megaterium but binds strongly to DAP-type peptidoglycan from E. coli and L. plantarum. Furthermore, PG
- Spz- processing enzyme: symbol SPE; levels 0-1. In microbe recognition, the SPZ-processing enzyme (SPE) is responsible for SPZ cleavage.  Spirit, Grass, and SPE, are functional chymotrypsin-like serine proteases containing a Clip domain N-terminal to the catalytic domain. The Clip domain is exclusively found in insect serine proteases and is believed to play a regulatory role in the ssequential activation of SPZ (Valanne et al., 2011).
- Sphinx1 and 2: symbol Sphinx; levels 0-1. Sphinx1 and 2 are serine proteases idendified in response to both fungi and Gram-positive bacteria (Kambris et al., 2006).
- Gram-positive bacterial virulence factors: symbol Viru_Fact; levels 0-1. Many pathogens have adapted to their hosts and developed specific strategies to defeat their defenses.  Fungi are able to infect insects following deposition of spores on the surface of the cuticle.  To penetrate this physical barrier, they secrete several virulence factors such as chitinases and proteases.  Virulence factors can be detected by the innate immune system (Bagga et al., 2004; Wang et al., 2005).
- Persephone: symbol Psh; levels 0-1. A third protease cascade leading to the activation of SPE is mediated by the protease PSH (Persephone), which is  proteolytically matured by the secreted fungal virulence factor PR1 and Gram-positive bacterial virulence factors.  psh is activated by fungal virulence factors (substances that enhance the infectivity of the microbe) and detects proteases and chitinases secreted by spores of fungi that infect insects (entamopathogenic fungi). These virulence factors degrade the cuticle to enable the fungi to gain entry into the host. (Ligoxygakis et al., 2002; Gottar et al., 2006; El Chamy et al.
- GNBP1: levels 0-1. GNBP1 belongs to the family of GNBP Glucan Recognition Proteins (Kim et al., 2000).  Members of this family have been reported to bind to (1,3)- glucan, a major component of the fungal cell wall (Ma and Kanost, 2000; Ochiai and Ashida, 2000). In Drosophila, three members of this family, GNBP1 to 3, have  been described (Kim et al., 2000). Buchon et al., 2009, showed that full-length GNBP1 had no  enzymatic activity. GNBP1 is suggested to be a linker between PGRP-SA and ModSP. GNBP1, PGRP-SA, and PGRP-SD appear to mainly recognize Gram-positive bacteria.
- gastrulation-defective: symbol Gd; levels 0-1. GD (Gastrulation defective) is a serine proteases containing a Clip domain.
- Easter: levels 0-1. Easter is a serine protease containing a Clip domain.
- peptidoglycan recognition proteins: symbol PGRP-SD; levels 0-1. PGRP- SD presumably recognizes Diaminopimelic acid (DAP)-type PGNs from Gram-negative bacteria, thereby activating the Toll pathway (Leone et al., 2008).  In addition,  flies with the PGRP-SA; PGRP-SD double mutation are highly susceptible to Gram-positive bacteria infection (Bischoff et al., 2004)
- Dorso ventral patterning: symbol DV_patterning; levels 0-1; fixed. Dorso-ventral patterning.
- Spheroide: levels 0-1. Grass can associated with the serine proteases SPIRIT, Sphinx 1 and 2 or Spheroide (Kambris et al., 2006), in a complex with PRRs (pattern-recognition receptors), directing Grass activity toward SPE (Kambris et al., 2006).
- Nudel: symbol Ndl; levels 0-1. NDL (Nudel) is localised within the perivitelline space and associates with the vitelline envelope. It acts as the scaffold of a zymogen activation complex containing GD, SNK and EA. Its own serine protease domain, perhaps autoactivated with the help of cofactors (not known yet), cleaves GD, thus initiating the protease cascade that ends with the proteolytic processing of SPZ to produce the Toll ligand. The sequential action of GD, SNK, EA, and SPZ is supported by genetic studies (Chasanet al., 1992; Smithand DeLotto,1994).  NDL, GD, SNK, EA, PSH are serine proteases containing a Clip domain,
- Serine Protease Immune Response Integrator: symbol Spirit; levels 0-1. Spirit is a functional chymotrypsin-like serine protease containing a Clip domain (Kambris et al., 2006).
- Fungi: levels 0-1; fixed. Fungi induces the Toll pathway.
- Gram- negative binding protein 3: symbol GNBP3; levels 0-1. For fungi recognition, over-expression of GNBP3 triggers the Toll pathway, resulting in a constitutive expression of  Drosomycin in the absence of an immune challenge (Gottar et al., 2006; Buchon et al., 2009).  Among the GNBP, GNBP3 shows the greatest degree of similarity to lepidopteran (1,3)- glucan recognition proteins and was therefore a good candidate for being a fungal-specific sensor.

Logical rules
- Snake: level 1 if Gd; otherwise 0
   inputs: gastrulation-defective (activates)
   PMID 1425342, PMID 8139688, PMID 7671306
- diaminopimelic acid-type: level 1 if GramN_Bact; otherwise 0
   inputs: Gram Negative bacteria (activates)
   PMID 18304640
- modular serine protease: level 1 if (PGRP-SA or PGRP-SD) and (GNBP1 or GNBP3); level 1 if PGRP-SD; otherwise 0
   inputs: PGRP-SA (activates), GNBP1 (activates), peptidoglycan recognition proteins (activates), Gram- negative binding protein 3 (activates)
   PMID 19590012
- Spatzle: level 1 if SPE; otherwise 0
   inputs: Spz- processing enzyme (activates)
   PMID 1425342, PMID 7671306, PMID 16399077
- Gram-positive specific serine protease : level 1 if ModSP; otherwise 0
   inputs: modular serine protease (activates)
   PMID 16631589, PMID 18724373, PMID 19126860
- PGRP-SA: level 1 if GramP_Bact; otherwise 0
   inputs: Gram positive bacteria (activates)
   PMID 11106397, PMID 15843462
- Spz- processing enzyme: level 1 if Easter or Psh or Sphinx or Spirit or Spheroide; otherwise 0
   inputs: Sphinx1 and 2 (activates), Persephone (activates), Easter (activates), Spheroide (activates), Serine Protease Immune Response Integrator (activates)
   PMID 21209287
- Sphinx1 and 2: level 1 if Grass; otherwise 0
   inputs: Gram-positive specific serine protease  (activates)
   PMID 16631589
- Gram-positive bacterial virulence factors: level 1 if Fungi or GramP_Bact; otherwise 0
   inputs: Gram positive bacteria (activates), Fungi (activates)
   PMID 17190605, PMID 14693381, PMID 15890886
- Persephone: level 1 if Viru_Fact and not Nec; otherwise 0
   inputs: Necrotic (inhibits), Gram-positive bacterial virulence factors (activates)
   PMID 12098703, PMID 17190605, PMID 18724373
- GNBP1: level 1 if GramP_Bact; otherwise 0
   inputs: Gram positive bacteria (activates)
   PMID 10827089, PMID 10713054, PMID 10671539, PMID 19590012
- gastrulation-defective: level 1 if Ndl; otherwise 0
   inputs: Nudel (activates)
   PMID 1425342, PMID 8139688, PMID 7671306
- Easter: level 1 if Snk and Pipe; otherwise 0
   inputs: Snake (activates), sulfotransferase Pipe (activates)
   PMID 1425342, PMID 7671306, PMID 8139688
- peptidoglycan recognition proteins: level 1 if DAP; otherwise 0
   inputs: diaminopimelic acid-type (activates)
   PMID 18304640
- Spheroide: level 1 if Grass; otherwise 0
   inputs: Gram-positive specific serine protease  (activates)
   PMID 16631589
- Nudel: level 1 if DV_patterning; otherwise 0
   inputs: Dorso ventral patterning (activates)
   PMID 1425342, PMID 8139688
- Serine Protease Immune Response Integrator: level 1 if Grass; otherwise 0
   inputs: Gram-positive specific serine protease  (activates)
   PMID 16631589
- Gram- negative binding protein 3: level 1 if Fungi; otherwise 0
   inputs: Fungi (activates)
   PMID 17190605, PMID 19590012